Ortholog: structural maintenance of chromosomes protein 5
KEGG ortholog K22803
Symbol: SMC5

Pathways
- Homologous recombination (map03440)

Diseases
- Atelis syndrome (H02639)

Functional classification
- KEGG Orthology (KO) > Brite Hierarchies > Protein families: genetic information processing > DNA repair and recombination proteins
- DNA repair and recombination proteins > Eukaryotic type > DSBR (double strand breaks repair) > HR (homologous recombination) > SMC5-SMC6 complex

Genes in model organisms
- Homo sapiens (human): SMC5
- Mus musculus (house mouse): Smc5
- Drosophila melanogaster (fruit fly): SMC5
- Caenorhabditis elegans (nematode): smc-5
- Saccharomyces cerevisiae (budding yeast): SMC5
- Arabidopsis thaliana (thale cress): SMC5
- Rattus norvegicus (rat): Smc5
- Danio rerio (zebrafish): smc5
- Schizosaccharomyces pombe (fission yeast): smc5
- Oryza sativa japonica (Japanese rice): 4339821

Cross-references
- COG: COG1196

References
- Taylor EM et al. Characterization of a novel human SMC heterodimer homologous to the Schizosaccharomyces pombe Rad18/Spr18 complex. Mol Biol Cell 12:1583-94 (2001) doi:10.1091/mbc.12.6.1583
